E-cadherin signaling in keratinocytes

Organism: Homo sapiens
Source: NCI-Nature Pathway Interaction Database ecadherin_keratinocyte_pathway

Outcomes:
- apoptosis: inhibited by: AKT1-2-active {active}
- actin cable formation: positive regulators: VASP {active}
- actin cable formation: positive regulators: formin 1 (FMN1)
- keratinocyte differentiation: positive regulators: Ca2+
- keratinocyte differentiation: positive regulators: AKT1-2-active {active}
- adherens junction organization: positive regulators: VASP {active}
- adherens junction organization: positive regulators: formin 1 (FMN1)
- adherens junction organization: positive regulators: Ajuba
- establishment of polarity of embryonic epithelium: positive regulators: VASP {active}

Steps (the source gives no order; links and order are inferred where one step's product is used by another):

Step 1.
Ca2+ [extracellular region] + E-cadherin/beta catenin-gamma catenin/alpha catenin/p120 catenin [integral to membrane] => E-cadherin/Ca2+/beta catenin-gamma catenin/alpha catenin/p120 catenin {form 2} [cell-cell junction]
Positive regulators: the process homophilic cell adhesion
Where:
  E-cadherin/beta catenin-gamma catenin/alpha catenin/p120 catenin = complex of beta catenin-gamma catenin, E-cadherin (CDH1), p120 catenin (CTNND1) {O4'-phospho-L-tyrosine}, alpha catenin (CTNNA1)
  beta catenin-gamma catenin = any of beta catenin (CTNNB1), gamma catenin (JUP)
  E-cadherin/Ca2+/beta catenin-gamma catenin/alpha catenin/p120 catenin {form 2} = complex of beta catenin-gamma catenin, p120 catenin (CTNND1) {O4'-phospho-L-tyrosine}, E-cadherin (CDH1), Ca2+, alpha catenin (CTNNA1)
References, PMID: 9628900
Leads to: step 9, step 14, step 15, step 10, step 11, step 2, step 13

Step 2.
PIP5K1A => PIP5K1A {active} [cell-cell junction]
Enzyme or catalyst: E-cadherin/Ca2+/beta catenin-gamma catenin/alpha catenin/p120 catenin {form 2} [cell-cell junction]
References, PMID: 19158393
Leads to: step 3

Step 3.
PI-4-P => PI-4-5-P2
Takes place in: cell-cell junction
Enzyme or catalyst: PIP5K1A {active}
References, PMID: 19158393
Leads to: step 4, step 6

Step 4.
PI-4-5-P2 => PI-3-4-5-P3
Takes place in: cell-cell junction
Enzyme or catalyst: PI3K {active, form 1}
Where:
  PI3K {active, form 1} = complex of P110-alpha (PIK3CA), PIK3R1
References, PMID: 17242406, 16036919
Leads to: step 5, step 8

Step 5. Transport with reaction
PLCgamma1 (PLCG1) {inactive} [cytoplasm] => PLCgamma1 (PLCG1) {active} [cell-cell junction]
Enzyme or catalyst: PI-3-4-5-P3 [cell-cell junction]
References, PMID: 17242406
Leads to: step 6

Step 6.
PI-4-5-P2 [cell-cell junction] => IP3 + DAG
Enzyme or catalyst: PLCgamma1 (PLCG1) {active} [cell-cell junction]
References, PMID: 17242406
Leads to: step 7

Step 7. Transport
Ca2+ => Ca2+ [cytoplasm]
Enzyme or catalyst: IP3
References, PMID: 17242406, 19158393

Step 8.
AKT1-2 => AKT1-2-active {active}
Enzyme or catalyst: PI-3-4-5-P3 [cell-cell junction]
Where:
  AKT1-2 = any of Akt1, AKT2
  AKT1-2-active {active} = any of Akt1 {active, O-phospho-L-threonine at 308}, AKT2 {active, O-phospho-L-threonine at 309}
References, PMID: 16036919
Leads to: keratinocyte differentiation, apoptosis

Step 9. Transport
Ajuba => Ajuba [cell-cell junction]
Enzyme or catalyst: E-cadherin/Ca2+/beta catenin-gamma catenin/alpha catenin/p120 catenin {form 2} [cell-cell junction]
References, PMID: 12417594
Leads to: adherens junction organization

Step 10.
VASP => VASP {active} [cell-cell junction]
Enzyme or catalyst: E-cadherin/Ca2+/beta catenin-gamma catenin/alpha catenin/p120 catenin {form 2} [cell-cell junction]
References, PMID: 14647292, 10660044
Leads to: establishment of polarity of embryonic epithelium, adherens junction organization, actin cable formation

Step 11. Complex assembly
2 EGFR {inactive} => EGFR(dimer) {active} [cell-cell junction]
Enzyme or catalyst: E-cadherin/Ca2+/beta catenin-gamma catenin/alpha catenin/p120 catenin {form 2} [cell-cell junction]
Where:
  EGFR(dimer) {active} = complex of 2 EGFR {O4'-phospho-L-tyrosine}
References, PMID: 10969083, 12147707
Leads to: step 12

Step 12.
RAC1/GDP {inactive, form 1} + GTP => RAC1/GTP {active, form 1} [cell-cell junction] + GDP
Enzyme or catalyst: EGFR(dimer) {active} [cell-cell junction]
Where:
  RAC1/GDP {inactive, form 1} = complex of Rac1, GDP
  RAC1/GTP {active, form 1} = complex of Rac1, GTP
References, PMID: 12147707

Step 13. Transport
formin 1 (FMN1) => formin 1 (FMN1) [cell-cell junction]
Enzyme or catalyst: E-cadherin/Ca2+/beta catenin-gamma catenin/alpha catenin/p120 catenin {form 2} [cell-cell junction]
References, PMID: 14647292
Leads to: adherens junction organization, actin cable formation

Step 14.
PI3K {form 2} => PI3K {active, form 4}
Takes place in: cell-cell junction
Enzyme or catalyst: E-cadherin/Ca2+/beta catenin-gamma catenin/alpha catenin/p120 catenin {form 2}
Where:
  PI3K {form 2} = complex of PIK3R1, P110-alpha (PIK3CA)
  PI3K {active, form 4} = complex of PIK3R1 {O4'-phospho-L-tyrosine}, P110-alpha (PIK3CA) {active}
References, PMID: 17242406, 15872086

Step 15.
zyxin => zyxin {active}
Takes place in: cell-cell junction
Enzyme or catalyst: E-cadherin/Ca2+/beta catenin-gamma catenin/alpha catenin/p120 catenin {form 2}
References, PMID: 10660044

Step 16.
CASR {inactive} => CASR {active}
Takes place in: integral to membrane
Enzyme or catalyst: Ca2+ [extracellular region]
References, PMID: 18065418, 8063817
Leads to: step 17

Step 17.
Fyn => Fyn {active, O4'-phospho-L-tyrosine at 420} [plasma membrane]
Enzyme or catalyst: CASR {active} [integral to membrane]
References, PMID: 18065418
Leads to: step 20

Step 18.
RhoA/GDP {inactive} + GTP => RhoA/GTP {active} + GDP
Enzyme or catalyst: Ca2+ [extracellular region]
Where:
  RhoA/GDP {inactive} = complex of GDP, RHOA
  RhoA/GTP {active} = complex of GTP, RHOA
References, PMID: 11777936
Leads to: step 19

Step 19.
Fyn => Fyn {active, O4'-phospho-L-tyrosine at 420} [plasma membrane]
Enzyme or catalyst: RhoA/GTP {active}
References, PMID: 11777936
Leads to: step 20

Step 20. Complex assembly
p120 catenin (CTNND1) [cytoplasm] + alpha catenin (CTNNA1) [cytoplasm] + E-cadherin/beta catenin-gamma catenin [integral to membrane] => E-cadherin/beta catenin-gamma catenin/alpha catenin/p120 catenin [basolateral plasma membrane]
Enzyme or catalyst: Fyn {active, O4'-phospho-L-tyrosine at 420} [plasma membrane] | Src {active, O4'-phospho-L-tyrosine at 419} [plasma membrane]
Where:
  E-cadherin/beta catenin-gamma catenin = complex of E-cadherin (CDH1), beta catenin-gamma catenin
References, PMID: 15872086, 9628900

Members (21): AJUBA, AKT1, AKT2, CASR, CDH1, CTNNA1, CTNNB1, CTNND1, EGFR, FMN1, FYN, JUP, PIK3CA, PIK3R1, PIP5K1A, PLCG1, RAC1, RHOA, SRC, VASP, ZYX